Curated chemical-gene interactions, Comparative Toxicogenomics Database
Organism: Homo sapiens

The compound results in decreased expression of mRNA:
- CXCL8, IL1B (PMID 12133438)
- ICAM1, VCAM1 (PMID 15553846)
- GDF5 (PMID 18830904)
- IL5 (PMID 15835818)

The compound results in increased expression of protein:
- CDKN1A, CDKN1B, CDKN2A, CDKN2B (PMID 15034294)
- IL10 (PMID 16384973)

The compound results in decreased expression of protein:
- BCL2, IL7R (PMID 15748212)
- ICAM1, VCAM1 (PMID 15553846)

The compound results in increased expression of mRNA:
- MT2A (PMID 11878821)
- NR3C1 (PMID 9926163)

The compound affects the expression of protein:
- HSD11B2 (PMID 11932298)

The compound results in increased activity of protein:
- HSD11B2 (PMID 11932298)

Interactions in context:
- the compound results in decreased expression of [IL1B protein results in increased expression of CCL20 protein] (PMID 16306769)
- the compound results in decreased expression of [TNF protein results in increased expression of CCL20 protein] (PMID 16306769)
- [Mesalamine co-treated with the compound] results in decreased expression of CCL20 mRNA (PMID 16306769)
- GSTT1 gene polymorphism affects the susceptibility to the compound (PMID 15457183)
- HSD11B1 protein results in increased activity of the compound (PMID 22606287)
- [HSD11B1 protein results in increased activity of the compound] which results in increased activity of NR3C1 protein (PMID 22606287)
- Danazol inhibits the reaction [HSD11B2 protein results in decreased activity of the compound] (PMID 22273746)
- Fluoxymesterone inhibits the reaction [HSD11B2 protein results in decreased activity of the compound] (PMID 22273746)
- HSD11B2 protein results in decreased activity of the compound (PMID 22273746)
- Oxymetholone inhibits the reaction [HSD11B2 protein results in decreased activity of the compound] (PMID 22273746)
- Testosterone inhibits the reaction [HSD11B2 protein results in decreased activity of the compound] (PMID 22273746)
- HSD3B2 protein affects the chemical synthesis of the compound (PMID 15208301)
- [Methotrexate co-treated with the compound] results in decreased expression of IL18 mRNA (PMID 22133036)
- NR3C1 gene mutant form results in decreased susceptibility to the compound (PMID 1704018)
- NR3C1 gene polymorphism results in increased susceptibility to the compound (PMID 17563720)
- NR3C1 gene SNP affects the susceptibility to the compound (PMID 29802709)
- the compound results in decreased phosphorylation of and results in decreased activity of RB1 protein (PMID 15034294)
- SERPINA6 protein results in increased transport of the compound (PMID 22932886)

Effects on cell and tissue processes:
- the compound results in decreased apoptotic process, in Neutrophils, Cells, Cultured (PMID 7579413)
- the compound results in increased apoptotic process, in Blood, Leukocytes, Mononuclear (PMID 9667420)
- the compound results in increased positive regulation of heat generation (PMID 30310815)

Compound: Glucocorticoids (MeSH D005938)
